SERPINA4
Organism: Homo sapiens

Complexes listed under this subunit:
1. SERPINA4 x2 [PDB; PDB:6f02, PDB:6f4v, PDB:6f4u]